Organism: Drosophila melanogaster
Source: DroID transcription factor to gene interactions

Targets from REDfly-18-JAN-11 (7):
Ant2, E2f1, Gnf1, PolA1, PolA2, Raf, ras

Transcription factor: Dref (DNA replication-related element factor)
